Organism: Bacillus subtilis subsp. subtilis str. 168
Source: Abasy Atlas

Activated targets (3):
- ycgM (BSU03200), proline dehydrogenase 2: weak evidence
- ycgO (BSU03220), symporter: weak evidence
- ycgN (BSU03210), 1-pyrroline-5-carboxylate dehydrogenase 2: weak evidence

Regulon: ycgP regulon
Regulator gene: BSU03230, transcriptional activator of proline degradation operon
